A KEGG ortholog group

This ortholog is telomere length regulation protein.
KEGG ortholog K11134
Symbol: ELG1

Genes in model organisms
Saccharomyces cerevisiae (budding yeast): ELG1
